Il9
Organism: Mus musculus
Protein name: Interleukin-9

Receptors in cell-cell communication lists:
- Il9r (Interleukin-9 receptor): listed by Baccin 2020, Cain 2020, CellTalkDB, ConnectomeDB2025, NicheNet v1, OmniPath ligrecextra, Skelly 2018, Yuzwa 2016; inferred from the human pair; stimulation; Interleukin; secreted ligand; curators' verdict: not expressed; PMID 27159882, 11588013, 9535918, 10642536, 9261146, 1376929, 23331499
- Il2rg (Cytokine receptor common subunit gamma): listed by Baccin 2020, Cain 2020, ConnectomeDB2025, Ding 2016, NicheNet v1, OmniPath ligrecextra; inferred from the human pair; stimulation; Interleukin; secreted ligand; curators' verdict: not expressed; PMID 9535918, 7718508, 11418623
- Il2rb (Interleukin-2 receptor subunit beta): listed by ConnectomeDB2025; PMID 11035066
- Il2rg+Il9r: listed by LIANA mouse consensus
- Il9r+Il2rg: listed by CellChatDB v2; IL2 signalling; secreted signaling; KEGG: mmu04060